MNXR202857: reaction in the MetaNetX namespace

Reaction: NADH (MNXM10) + 3-oxotetracosanoyl-CoA (MNXM1103371) + H(+) (MNXM1) = (3R)-hydroxytetracosanoyl-CoA (MNXM734899) + NAD(+) (MNXM8)
Mass and charge balanced.
Compounds:
- NADH (MNXM10; chebi:57945), C21H27N7O14P2, charge -2, SMILES NC(=O)C1=CN([C@@H]2O[C@H](COP(=O)([O-])OP(=O)([O-])OC[C@H]3O[C@@H](N4C=NC5=C4N=CN=C5N)[C@H](O)[C@@H]3O)[C@@H](O)[C@H]2O)C=CC1
- 3-oxotetracosanoyl-CoA (MNXM1103371; chebi:73977), C45H76N7O18P3S, charge -4, SMILES CCCCCCCCCCCCCCCCCCCCCC(=O)CC(=O)SCCNC(=O)CCNC(=O)[C@H](O)C(C)(C)COP(=O)([O-])OP(=O)([O-])OC[C@H]1O[C@@H](N2C=NC3=C2N=CN=C3N)[C@H](O)[C@@H]1OP(=O)([O-])[O-]
- H(+) (MNXM1; mnx:PROTON), H, charge 1, SMILES [H+]
- (3R)-hydroxytetracosanoyl-CoA (MNXM734899; chebi:76377), C45H78N7O18P3S, charge -4, SMILES CCCCCCCCCCCCCCCCCCCCC[C@@H](O)CC(=O)SCCNC(=O)CCNC(=O)[C@H](O)C(C)(C)COP(=O)([O-])OP(=O)([O-])OC[C@H]1O[C@@H](N2C=NC3=C2N=CN=C3N)[C@H](O)[C@@H]1OP(=O)([O-])[O-]
- NAD(+) (MNXM8; chebi:57540), C21H26N7O14P2, charge -1, SMILES NC(=O)C1=CC=C[N+]([C@@H]2O[C@H](COP(=O)([O-])OP(=O)([O-])OC[C@H]3O[C@@H](N4C=NC5=C4N=CN=C5N)[C@H](O)[C@@H]3O)[C@@H](O)[C@H]2O)=C1

The same reaction in each source database:
- Rhea 78563: (3R)-hydroxytetracosanoyl-CoA + NAD(+) = 3-oxotetracosanoyl-CoA + NADH + H(+)
